Candidate Homo sapiens genes, from OCR of the figure and alias matching: FGF6, EPHB2, MAPK1, MAPK3, SAV1, MST1, STK4, YAP1, WARS1, RASA1, RGS6, CEL

Caption: Schematic illustration of the protective effects of FGF6 on cardiomyocytes under ischemic conditions. Myocardial infarction would cause the loss of a huge number of cardiomyocytes. In this study, we revealed that FGF6 restrains the Hippo pathway via ERK, and promotes YAP nuclear translocation then increase cardiomyocytes cell cycle re‐entry and cardiac repair
Paper: FGF6 promotes cardiac repair after myocardial infarction by inhibiting the Hippo pathway. Zhicheng Hu, et al. Cell Prolif. 2022 May;55(5):e13221. PMC9136516, F9
Pathway figure: FGF6 promotes cardiac repair after myocardial infarction by inhibiting the Hippo pathway
